GNB4 (guanine nucleotide binding protein (G protein), beta polypeptide 4)
Signalling relations curated in SPIKE. Organism: Homo sapiens.

- Member of: G-beta proteins (family)
- Interacts with: RIPK3 (Y2H) [PMID 14743216, 17145710]; MTNR1B (Y2H) [PMID 17145710]; MTNR1A (Y2H) [PMID 17145710]